Organism: Mesorhizobium japonicum (strain LMG 29417 / CECT 9101 / MAFF 303099) (Mesorhizobium loti (strain MAFF 303099))

Sub-pathway: dUMP from dCTP (dUTP route)
Step 2 of 2: Deoxyuridine 5'-triphosphate nucleotidohydrolase, gene dut (mll5345), UniProt Q98C10, EC 3.6.1.23
  dUTP + H2O = dUMP + diphosphate + H(+) [RHEA:10248]
  Cofactors: Mg(2+)
  Function: This enzyme is involved in nucleotide metabolism: it produces dUMP, the immediate precursor of thymidine nucleotides and it decreases the intracellular concentration of dUTP so that uracil cannot be incorporated into DNA.
  Evidence for the pathway: by sequence model

Pathway: dUMP biosynthesis (pyrimidine metabolism) in Mesorhizobium japonicum (strain LMG 29417 / CECT 9101 / MAFF 303099) (Mesorhizobium loti (strain MAFF 303099)).
